Curated chemical-gene interactions, Comparative Toxicogenomics Database
Organism: organism not stated

The compound results in decreased activity of protein:
- PIN1 (PMID 21797253)

Compound: dexamethasone 21-phosphate (MeSH C004180)
